generic acyl-acp for phospholipids (cpd16596) in ModelSEED biochemistry

Formed in:
- 0.1 hexadecanoyl-acp + 0.2 cis-hexadec-7-enoyl-acp + 0.1 octadenoyl-acp + 0.6 cis-octadec-9-enoyl-acp <=> generic acyl-acp for phospholipids (rxn12338)
Consumed in:
- 1-Acyl-sn-glycerol 3-phosphate + generic acyl-acp for phospholipids <=> 1,2-diacyl-sn-glycerol 3-phosphate + ACP (rxn12337)
- Glycerol-3-phosphate + generic acyl-acp for phospholipids <=> 1-Acyl-sn-glycerol 3-phosphate + ACP (rxn12339)